Regulated operon: yrrD
Species: Bacillus subtilis 168
Database: DBTBS 4.1

Genes
Genes Synonyms Direction Genome position Function COG ID
yrrD
- 2805704..2806228 COG3881S

Operon evidence: Genome analysis; downstream gene is on the opposite strand.
Reference: Wang S, et al. (2006)

Promoters

Binding factor Regulation Location Absolute position Binding seq.(cis-element) Experimental evidence
SigG Promoter -39:+15 2806181..2806234 CATCGTATGAGTCTAAGGCGCAAAGCAAAACCTAAGCCTGTTCAACAAAAGGTG Wang S, et al. (2006): AR, Race-PCR

Terminator

Terminator sequence Absolute position Position from stop codon Free energy [kcal/mol] Downstream of
TTTAATGCAAAAAGGATACTCTCCAAAGAGTATCCTTTTCTATGTTTGCC
             >>>>>>>>>    <<<<<<<<<
2805318..2805339
365..386
-13.8
yrrD
